Glycan: (GlcA)1 (LRha)2 (Man)2
KEGG glycan G07836

Properties
Mass: 810.7
Composition: (GlcA)1 (LRha)2 (Man)2
